Variant: FKRP deficiency
KEGG variant 79147v1, Homo sapiens
Type: Loss of function
Gene: FKRP  ribitol 5-phosphate transferase FKRP

[Variations]
* mutations; OmimVar: 606596

[Networks]
* O-Glycan biosynthesis (nt06013)

[Diseases]
* Muscular dystrophy-dystroglycanopathy (H02307)

[References]
* Beltran-Valero de Bernabe D et al. Mutations in the FKRP gene can cause muscle-eye-brain disease and Walker-Warburg syndrome. J Med Genet 41:e61 (2004) doi:10.1136/jmg.2003.013870
